MNXR119092: reaction in the MetaNetX namespace

Reaction: N-[2-chloro-6-(4-chloro-1H-pyrrol-3-yl)phenyl]hydroxylamine + NAD(P) = 3-chloro-4-(3-chloro-2-nitrosophenyl)-1H-pyrrole + NAD(P)H
Not balanced or not checked.
Compounds:
- N-[2-chloro-6-(4-chloro-1H-pyrrol-3-yl)phenyl]hydroxylamine (MNXM1100595; metacycM:CPD-15917), C10H8Cl2N2O, charge 0, SMILES ONC1=C(Cl)C=CC=C1C1=CNC=C1Cl
- NAD(P) (MNXM137; metacycM:NAD-P-OR-NOP), C21H25N7O14P2*, charge -1, SMILES [*]O[C@@H]1[C@H](O)[C@@H](COP(=O)([O-])OP(=O)([O-])OC[C@H]2O[C@@H]([N+]3=CC=CC(C(N)=O)=C3)[C@H](O)[C@@H]2O)O[C@H]1N1C=NC2=C(N)N=CN=C21
- 3-chloro-4-(3-chloro-2-nitrosophenyl)-1H-pyrrole (MNXM1100864; metacycM:CPD-15918), C10H6Cl2N2O, charge 0, SMILES O=NC1=C(Cl)C=CC=C1C1=CNC=C1Cl
- NAD(P)H (MNXM162231; metacycM:NADH-P-OR-NOP), C21H26N7O14P2*, charge -2, SMILES [*]O[C@@H]1[C@H](O)[C@@H](COP(=O)([O-])OP(=O)([O-])OC[C@H]2O[C@@H](N3C=CCC(C(N)=O)=C3)[C@H](O)[C@@H]2O)O[C@H]1N1C=NC2=C1N=CN=C2N

The same reaction in each source database:
- MetaCyc RXN-15033: N-[2-chloro-6-(4-chloro-1H-pyrrol-3-yl)phenyl]hydroxylamine + NAD(P)+ = 3-chloro-4-(3-chloro-2-nitrosophenyl)-1H-pyrrole + NAD(P)H + H+
- ModelSEED rxn46648: NAD-P-OR-NOP + N-[2-chloro-6-(4-chloro-1H-pyrrol-3-yl)phenyl]hydroxylamine = H+ + NADH-P-OR-NOP + 3-chloro-4-(3-chloro-2-nitrosophenyl)-1H-pyrrole
